Pathway figure: Part of the KEGG pathway Arginine and proline metabolism for H
Paper: MP-Align: alignment of metabolic pathways. Ricardo Alberich, et al. BMC Syst Biol. 2014;8:58-58. PMC4045882, F1

Caption: Part of the KEGG pathway Arginine and proline metabolism for H. Sapiens. This figure shows the compounds and enzymes directly involved in the Urea cycle.
